Ectoine biosynthesis in Rhodococcus opacus (strain B4)

Class: Amine and polyamine biosynthesis

Sub-pathway: L-ectoine from L-aspartate 4-semialdehyde
Step 3 of 3: L-ectoine synthase, gene ectC (ROP_10290), UniProt C1AVJ6, EC 4.2.1.108
  (2S)-4-acetamido-2-aminobutanoate = L-ectoine + H2O [RHEA:17281]
  Evidence for the pathway: by sequence model
